PDGF signaling pathway ( PDGF signaling pathway )
Source: INOH, through Pathway Commons. Organism: Homo sapiens.
Genes (15): GRB2, HRAS, KRAS, MAP3K1, NRAS, PDGFA, PDGFB, PDGFRA, PDGFRB, RAF1, SHC1, SHC2, SHC3, SOS1, SOS2
Small molecules (1): GTP
Pathway Commons derived these pairs by rule from the database's reactions. Any PMIDs belong to those reactions, and may not test the pair. Where INOH names a whole class, such as kinases, every member is listed, tested or not.

Network:
GTP affects MAP3K1 [PMID 7600581, 7600582, 7992057, 8910292, 9305638, 9487126 and 9 more]; RAF1 [PMID 1386920, 1639773, 1708096, 1990291, 1996324, 7758431 and 48 more].
HRAS changes the state of MAP3K1; RAF1 [PMID 1386920, 1639773, 1708096, 1990291, 1996324, 7758431 and 49 more].
Each of KRAS, NRAS changes the state of MAP3K1; RAF1 [PMID 1386920, 1639773, 1708096, 1990291, 1996324, 7758431 and 45 more].
PDGFRA changes the state of SHC1 [PMID 1374684, 1381348, 2466336, 2833705, 7543144, 7624799 and 128 more]; SHC2, SHC3.
PDGFRB changes the state of SHC1 [PMID 1374684, 1381348, 2466336, 2833705, 7543144, 7624799 and 126 more]; SHC2, SHC3.
SOS1 changes the state of HRAS [PMID 1371879, 1377053, 1379346, 1460037, 1532814, 1549362 and 261 more]; KRAS [PMID 1371879, 1377053, 1460037, 1532814, 1569084, 1604323 and 153 more]; NRAS [PMID 1371879, 1377053, 1460037, 1532814, 1569084, 1604323 and 150 more].
SOS2 changes the state of HRAS [PMID 7513258, 7629138, 7731718, 8387483, 8479541, 8490966 and 25 more]; KRAS, NRAS [PMID 10446041, 11399424, 12461567, 15082862, 15110798, 15179030 and 10 more].
Each of PDGFRA, PDGFRB controls phosphorylation of SHC1, SHC2, SHC3.
Found in complexes with one another: GRB2, PDGFA, PDGFB, PDGFRA, PDGFRB, SHC1, SOS1 [PMID 7556090, 7679113, 8112292, 9489702, 9716598, 11071869 and 11 more].
Found in complexes with one another: GRB2, PDGFA, PDGFB, PDGFRA, PDGFRB, SHC2, SOS1 [PMID 11377828, 16621671, 18483217].
Found in complexes with one another: GRB2, PDGFA, PDGFB, PDGFRA, PDGFRB, SHC3, SOS1 [PMID 11377828, 16621671, 18483217].
Found in complexes with one another: HRAS, SOS1 [PMID 9690470, 12628188, 14681455, 15507210, 15689573, 24550516 and 1 more].
Found in complexes with one another: KRAS, SOS1 [PMID 15689573].
Found in complexes with one another: NRAS, SOS1 [PMID 15689573].
Found in complexes with one another: GRB2, PDGFA, PDGFB, PDGFRA, PDGFRB, SHC1, SOS2 [PMID 11377828, 15220003, 15689573, 16621671, 16998536, 17097148 and 1 more].
Found in complexes with one another: SHC2, SOS2 [PMID 11377828, 16621671].
Found in complexes with one another: SHC3, SOS2 [PMID 11377828, 16621671].
Found in complexes with one another: HRAS, SOS2 [PMID 15689573].
Found in complexes with one another: KRAS, SOS2 [PMID 15689573].
Found in complexes with one another: NRAS, SOS2 [PMID 15689573].